GDH1 (SGD:S000005902)
GO-CAM causal activity model. Organism: Saccharomyces cerevisiae S288C.

Annotated activities:
- GDH1 has L-glutamate dehydrogenase (NADP+) activity; input 2-oxoglutarate(1-); input NADPH; input ammonium; output L-glutamate(1-); output NADP(+) [direct assay: PMID 11562373]
- GDH1 has L-glutamate dehydrogenase (NADP+) activity [mutant phenotype: PMID 2989290]
- GDH1 acts in L-glutamate biosynthetic process [mutant phenotype: PMID 2932370]
Other statements:
- GDH1 (located in cytoplasm) [high throughput direct assay: PMID 11914276]
- GDH1 (located in nucleus) [direct assay: PMID 4126]
- L-glutamate dehydrogenase (NADP+) activity